Pathway figure: Mechanism of CD19+ relapse in BM microenvironment
Paper: Mechanisms underlying CD19-positive ALL relapse after anti-CD19 CAR T cell therapy and associated strategies. Yuru Nie, et al. Biomark Res. 2020;8:18. PMC7254656, F3

Caption: The mechanism of CD19+ relapse in BM microenvironment. a Main interaction between negative regulatory cells, tumor cells and immune effector cells in BM microenvironment. Tregs, MDSCs and TAMs suppress CTLs, DCs, NK cells and T cells by cytokines, enzymes and cell-cell interactions. Negative regulatory cells and tumor cells attract and improve each other’s recruitment, differentiation and expansion. Tregs: regulatory T cells; MDSCs: myeloid-derived suppressor cells; TAMs: tumor associated macrophages; IDO: indoleamine-2, 3-dioxygenase; CTLs: cytotoxic T cells; DCs: dendritic cells; NK cells: natural kill cells; TGF-β: transforming growth factor β. b The negative regulation checkpoint in BM microenvironment. The PD-1/PD-L1 pathway between tumor cells and MDSCs, T cells, TAMs inhibits the proliferating of T cells and transforms T cells into induces Tregs or induces apoptosis. The CTLA-4/B7 pathway suppresses APCs while activates Tregs. (Tregs: regulatory T cells; iTregs: induced Tregs; TAMs: tumor associated macrophages; APCs: antigen-presenting cells; MDSCs: myeloid-derived suppressor cells; PD-1: programmed death-1; PD-L: programmed cell death 1 ligand)
